LINC02044 (Homo sapiens): relations recorded in Comparative Toxicogenomics Database

LINC02044 is affected by aflatoxin B1 [PMID 30157460]; benzo[a]pyrene [PMID 30157460].